Reaction: ecdysone (MNXM727021) = 2-deoxyecdysone (MNXM739339)
Not balanced or not checked.
Compounds:
- ecdysone (MNXM727021; chebi:16688), C27H44O6, charge 0, SMILES C[C@H]([C@H](O)CCC(C)(C)O)[C@H]1CC[C@@]2(O)C3=CC(=O)[C@@H]4C[C@@H](O)[C@@H](O)C[C@]4(C)[C@H]3CC[C@]12C
- 2-deoxyecdysone (MNXM739339; chebi:19566), C27H44O5, charge 0, SMILES C[C@H]([C@H](O)CCC(C)(C)O)[C@H]1CC[C@@]2(O)C3=CC(=O)[C@@H]4C[C@@H](O)CC[C@]4(C)[C@H]3CC[C@]12C

The same reaction in each source database:
- KEGG: 2-Deoxyecdysone <=> Ecdysone
- ModelSEED: 2-Deoxyecdysone = Ecdysone

Names: R08135
EC numbers: 1.14.-.-
Source identifiers: KEGG R08135, ModelSEED rxn11521
MetaNetX MNXR111713
